Reaction: L-alanine + selenide + Acceptor = a reduced two electron carrier + L-selenocysteine
Not balanced or not checked.

The same reaction in each source database:
- MetaCyc: L-selenocysteine + a reduced two electron carrier => L-alanine + selenide + an oxidized electron carrier + 2 H+

Names: selenocysteine lyase
EC numbers: 4.4.1.16 (selenocysteine lyase)
Source identifiers: MetaCyc SELENOCYSTEINE-LYASE-RXN
MetaNetX MNXR123878
